Reaction: 3 Reduced acceptor (MNXM1102419) + all-trans-4,4'-diaponeurosporene (MNXM729587) + 3 O2 (MNXM735438) = 4,4'-diaponeurosporenoate (MNXM3175) + 3 Acceptor (MNXM8975) + 4 H2O (WATER)
Not balanced or not checked.
Compounds:
- Reduced acceptor (MNXM1102419; keggC:C00030)
- all-trans-4,4'-diaponeurosporene (MNXM729587; chebi:62743), C30H42, charge 0, SMILES CC(C)=C/C=C/C(C)=C/C=C/C(C)=C/C=C/C=C(C)/C=C/C=C(\C)CCC=C(C)C
- O2 (MNXM735438; chebi:15379), O2, charge 0, SMILES O=O
- 4,4'-diaponeurosporenoate (MNXM3175; chebi:79064), C30H39O2, charge -1, SMILES CC(C)=CCC/C(C)=C/C=C/C(C)=C/C=C/C=C(C)/C=C/C=C(C)/C=C/C=C(\C)C(=O)[O-]
- Acceptor (MNXM8975; keggC:C00028)
- H2O (WATER; mnx:WATER), H2O, charge 0, SMILES [H]O[H]

The same reaction in each source database:
- KEGG: 4,4'-Diaponeurosporene + 3 Reduced acceptor + 3 Oxygen <=> 4,4'-Diaponeurosporenic acid + 3 Acceptor + 4 H2O

Names: 4,4'-diaponeurosporene,AH2:oxygen 4-oxidoreductase; diapolycopene oxygenase
EC numbers: 1.14.99.44 (diapolycopene oxygenase)
Source identifiers: KEGG R07654
MetaNetX MNXR111252
